Source: MetaCyc pathway diagram

Processes:
1. myricetin + SAM => SAH + 3-O-methylmyricetin
   catalysed by: flavonol 3-O-methyltransferase
2. SAM + 3-O-methylmyricetin => H+ + SAH + 3,7-dimethylmyricetin
3. myricetin + SAM => 7-O-methylmyricetin + SAH
   catalysed by: flavonol 7/4'-methyltransferase
4. SAM + 7-O-methylmyricetin => SAH + H+ + 3,7-dimethylmyricetin
5. SAM + 3,7-dimethylmyricetin => SAH + H+ + 3,7,3'-trimethylmyricetin
6. SAM + 3,7,3'-trimethylmyricetin => SAH + 3,7,3',5'-tetramethylmyricetin + H+
7. SAM + 3,7,3',5'-tetramethylmyricetin => H+ + 3,7,3',4',5'-pentamethylmyricetin + SAH
8. SAM + myricetin => laricitrin + H+ + SAH
   catalysed by: myricetin O-methyltransferase; phenylpropanoid/flavonoid O-methyltransferase (needs or is activated by Co2+, Zn2+, Ca2+, Mg2+) (inhibited by Cu2+); flavonol 3'/5'-methyltransferase
9. SAM + laricitrin => SAH + H+ + 3',4'-dimethylmyricetin
   catalysed by: flavonol 7/4'-methyltransferase
10. SAM + 3',4'-dimethylmyricetin => 3',4',5'-trimethylmyricetin + SAH
11. SAM + laricitrin => H+ + SAH + syringetin
   catalysed by: phenylpropanoid/flavonoid O-methyltransferase (needs or is activated by Zn2+, Ca2+, Mg2+, Co2+) (inhibited by Cu2+); myricetin O-methyltransferase; flavonol 3'/5'-methyltransferase
12. SAM + syringetin => SAH + 3',4',5'-trimethylmyricetin
13. SAM + 3',4',5'-trimethylmyricetin => 3,3',4',5'-tetramethylmyricetin + H+ + SAH
   catalysed by: flavonol 3-O-methyltransferase
14. SAM + 3',4',5'-trimethylmyricetin => 7,3',4',5'-tetramethylmyricetin + H+ + SAH
   catalysed by: flavonol 7/4'-methyltransferase
15. syringetin + SAM => SAH + 3,3',5'-trimethylmyricetin
   catalysed by: flavonol 3-O-methyltransferase
16. syringetin + SAM => SAH + 7,3',5'-trimethylmyricetin
   catalysed by: flavonol 7/4'-methyltransferase
17. SAM + laricitrin => 3,3'-dimethylmyricetin + H+ + SAH
   catalysed by: flavonol 3-O-methyltransferase
18. 7-O-methylmyricetin + SAM => 7,4'-dimethylmyricetin + SAH + H+
   catalysed by: flavonol 7/4'-methyltransferase

This is the pathway polymethylated myricetin biosynthesis (tomato)

Identifier: PWY-7160
